MNXR137827: 2-keto-4-methylthiobutyrate transamination

Reaction: 3-(4-hydroxyphenyl)-2-oxopropanoate + L-methionine = 4-methylsulfanyl-2-oxobutanoate + L-tyrosine
Not balanced or not checked.

The same reaction in each source database:
- ModelSEED rxn13916 (2-keto-4-methylthiobutyrate transamination; UNK6): L-Tyrosine + 4-methylthio 2-oxobutyrate = L-Methionine + 3-(4-hydroxyphenyl)-2-oxopropanoate
